Ceramide de novo synthesis pathway
Roles of Ceramides in Non-Alcoholic Fatty Liver Disease. Eric Hajduch, et al. J Clin Med. 2021 Feb;10(4):792. PMC7920467, Figure 1

Candidate Homo sapiens genes, from OCR of the figure and alias matching: CERS1, CERS3, CERS4, CERS5
